Source: MiMeDB, the Microbial Metabolites Database

## Reactions (main precursor => main product)
Carbon dioxide => Hydrogen carbonate; enzyme: Carbonic anhydrase 1; found in 1 microbe, among them Escherichia coli; source PathBank

Reaction type: Carbonate dehydration (or hydration of CO2)